Schema of mechanism of DMY attenuates TNF-Alpha-induced endothelial dysfunction
Dihydromyricetin Attenuates TNF-α-Induced Endothelial Dysfunction through miR-21-Mediated DDAH1/ADMA/NO Signal Pathway. Dafeng Yang, et al. Biomed Res Int. 2018;2018:1047810. PMC5850903, F5

Schema of mechanism of DMY attenuates TNF-α-induced endothelial dysfunction. In response to TNF-α, miR-21 expression is increased and inhibits DDAH1, an effect that increases downstream ADMA concentration, which resulted in decreasing phosphorylation of eNOS and NO production and led to endothelial dysfunction. In contrast, DMY represses TNF-α-induced miR-21 expression and restores endothelial function.
